Reaction: 2 NADH + 3 H(+) + all-trans-3,4-didehydroretinoate = all-trans-3,4-didehydroretinol + 2 NAD(+) + H2O
Mass and charge balanced.
Compounds:
- NADH (MNXM10; chebi:57945), C21H27N7O14P2, charge -2, SMILES NC(=O)C1=CN([C@@H]2O[C@H](COP(=O)([O-])OP(=O)([O-])OC[C@H]3O[C@@H](N4C=NC5=C4N=CN=C5N)[C@H](O)[C@@H]3O)[C@@H](O)[C@H]2O)C=CC1
- H(+) (MNXM1; mnx:PROTON), H, charge 1, SMILES [H+]
- all-trans-3,4-didehydroretinoate (MNXM40794; chebi:132260), C20H25O2, charge -1, SMILES CC1=C(/C=C/C(C)=C/C=C/C(C)=C/C(=O)[O-])C(C)(C)CC=C1
- all-trans-3,4-didehydroretinol (MNXM731526; chebi:132246), C20H28O, charge 0, SMILES CC1=C(/C=C/C(C)=C/C=C/C(C)=C/CO)C(C)(C)CC=C1
- NAD(+) (MNXM8; chebi:57540), C21H26N7O14P2, charge -1, SMILES NC(=O)C1=CC=C[N+]([C@@H]2O[C@H](COP(=O)([O-])OP(=O)([O-])OC[C@H]3O[C@@H](N4C=NC5=C4N=CN=C5N)[C@H](O)[C@@H]3O)[C@@H](O)[C@H]2O)=C1
- H2O (WATER; mnx:WATER), H2O, charge 0, SMILES [H]O[H]

The same reaction in each source database:
- BiGG: 3 H+ + 2 Nicotinamide adenine dinucleotide - reduced + All-trans-3,4-didehydroretinoate = H2O H2O + 2 Nicotinamide adenine dinucleotide + Vitamin A2; all-trans-3-dehydroretinol
- VMH: Water + 2 Nicotinamide adenine dinucleotide + vitamin A2 => 3 h + 2 Nicotinamide adenine dinucleotide - reduced + all-trans-3,4-didehydroretinoate

Names: RE2152

Source identifiers: BiGG RE2152C, VMH RE2152C
MetaNetX MNXR103629
